Ortholog: lipoprotein NlpD
KEGG ortholog K06194
Symbol: nlpD

## Functional classification
KEGG Orthology (KO) > Not Included in Pathway or Brite > Unclassified: signaling and cellular processes > Structural proteins

## Genes in model organisms
Escherichia coli K-12 MG1655: nlpD
Pseudomonas aeruginosa PAO1: PA3623

## Cross-references
COG: COG0739
TC: 1.A.34.1.2

## References
Uehara T et al. LytM-domain factors are required for daughter cell separation and rapid ampicillin-induced lysis in Escherichia coli. J Bacteriol 191:5094-107 (2009) doi:10.1128/JB.00505-09
